Automatic matches of the figure's words to Homo sapiens gene names (unchecked): DLD, HADH, ACR

Caption: ProMeTra visualization of relative metabolite pools and transcript abundances during fermentation of the l-lysine producer C. glutamicum DM1730. ProMeTra visualization of relative metabolite pools and transcript abundances during fermentation of the L-lysine producer C. glutamicum DM1730. The metabolite pool ratios are shown in ellipses and the transcript ratios are shown in rectangles as logarithm (base 2) of the mean values (M-values) of time points t2 – t6 in comparison to t1. The values are shown in a color code form green to red with ± 5 as highest values. The pathway map shows glycolysis, pentose phosphate pathway, tricarboxylic acid cycle and the lysine pathway for C. glutamicum and a zoomed L-lysine pathway. The pools of the metabolites shown in grey were not determined.
Paper: Visualizing post genomics data-sets on customized pathway maps by ProMeTra – aeration-dependent gene expression and metabolism of Corynebacterium glutamicum as an example. Heiko Neuweger, et al. BMC Syst Biol. 2009;3:82-82. PMC2744654, F5
Pathway figure: ProMeTra visualization of relative metabolite pools and transcript abundances during fermentation of the l-lysine producer C
